Published model iMP429_fixed: Respiration
Organism: an organism that the file does not name
1 reaction and 1 gene.
The model file names no subsystems; reactions are grouped by the subsystem or pathway that their identifiers have in BiGG, VMH, KEGG or MetaCyc, so a group may be only a fragment of its pathway.

1. NADH oxidase H2O2 forming
   H+ + NADH + O2 -> Hydrogen peroxide + NAD+  (cytosol)
   Genes: stu1281